Regulated entity: METTL3
Type: protein
Organism: Homo sapiens
Identifier: Q86U44
Protein name: N(6)-adenosine-methyltransferase catalytic subunit METTL3

Curated causal relations that act on it:
1. ATM (Serine-protein kinase ATM) up-regulates the activity of METTL3 by phosphorylation at Ser43 (RNPEAALsPTFRSDS).
  Evidence (PMID 32615088): Here, we report that, in response to DSBs, the RNA methyltransferase METTL3 is activated by ATM-mediated phosphorylation at S43.
2. ERK1/2 (protein family: MAPK3, MAPK1) stabilizes METTL3 by phosphorylation at Ser525 (YGMIERLsPGTRKIE), Ser43 (RNPEAALsPTFRSDS), Ser50 (SPTFRSDsPVPTAPT).
  Evidence (PMID 33217317; Homo sapiens, HEK-293 cell): Mass spectrometry analysis showed that ERK phosphorylates METTL3 at three highly conserved residues: S43, S50, and S525 (Figures 2D and 2E). Mutational analysis further confirmed these three sites as main ERK phosphorylation sites (Figure 2F). Phosphorylation of METTL3 increases interaction with USP5, decreasing ubiquitination to stabilize the m6 A methyltransferase complex.
3. Gbeta (protein family: GNB5, GNB3, GNB1, GNB2, GNB4) stabilizes METTL3 by phosphorylation.
  Evidence (PMID 33217317; Homo sapiens, HEK-293 cell; inferred from 70% family members): Mass spectrometry analysis showed that ERK phosphorylates METTL3 at three highly conserved residues: S43, S50, and S525 (Figures 2D and 2E). Mutational analysis further confirmed these three sites as main ERK phosphorylation sites (Figure 2F). Phosphorylation of METTL3 increases interaction with USP5, decreasing ubiquitination to stabilize the m6 A methyltransferase complex.
4. MAPK1 (Mitogen-activated protein kinase 1) stabilizes METTL3 by phosphorylation at Ser43 (RNPEAALsPTFRSDS), Ser525 (YGMIERLsPGTRKIE), Ser50 (SPTFRSDsPVPTAPT).
  Evidence (PMID 33217317; Homo sapiens, HEK-293 cell): Mass spectrometry analysis showed that ERK phosphorylates METTL3 at three highly conserved residues: S43, S50, and S525 (Figures 2D and 2E). Mutational analysis further confirmed these three sites as main ERK phosphorylation sites (Figure 2F). Phosphorylation of METTL3 increases interaction with USP5, decreasing ubiquitination to stabilize the m6 A methyltransferase complex.
5. MAPK3 (Mitogen-activated protein kinase 3) stabilizes METTL3 by phosphorylation at Ser525 (YGMIERLsPGTRKIE), Ser43 (RNPEAALsPTFRSDS), Ser50 (SPTFRSDsPVPTAPT).
  Evidence (PMID 33217317; Homo sapiens, HEK-293 cell): Mass spectrometry analysis showed that ERK phosphorylates METTL3 at three highly conserved residues: S43, S50, and S525 (Figures 2D and 2E). Mutational analysis further confirmed these three sites as main ERK phosphorylation sites (Figure 2F). Phosphorylation of METTL3 increases interaction with USP5, decreasing ubiquitination to stabilize the m6 A methyltransferase complex.
6. TBK1 (Serine/threonine-protein kinase TBK1) up-regulates the activity of METTL3 by phosphorylation.
  Evidence (PMID 35172162; Homo sapiens): TBK1 also promotes METTL3 activation and m 6 A modification to stabilize IRF3 mRNA . We here find TBK1, a key kinase of antiviral pathways, phosphorylates the core m 6 A methyltransferase METTL3 at serine 67.